The Mitochondrial Pyruvate Carrier (MPC) Family (TC 2.A.105)
============================================================

Transporter Classification Database family. Class 2: Electrochemical Potential-driven Transporters; subclass 2.A: Porters (uniporters, symporters, antiporters).

The transport of pyruvate, the end product of glycolysis, into mitochondria is an essential process that provides the organelle with a major oxidative fuel. Herzig et al. (2012) reported that MPC (SLC54) is a heterocomplex formed by two members of the MPC family that are conserved from yeast to mammals. Members of the MPC family are in the inner mitochondrial membrane, and yeast mutants lacking MPC proteins show severe defects in mitochondrial pyruvate uptake. Coexpression of mouse MPC1 and MPC2 in Lactococcus lactis promoted transport of pyruvate across the membrane (Herzig et al., 2012). Yeast MPC proteins with an odd number of transmembrane segments and a matrix-exposed N-terminus are imported by the carrier pathway, using the receptor Tom70, small TIM chaperones, and the TIM22 complex. The TIM9.10 complex chaperones MPC proteins through the mitochondrial intermembrane space using conserved hydrophobic motifs that are also required for the interaction with canonical carrier proteins. Thus, the carrier pathway can import paired and non-paired TMSs and translocate N-termini to either side of the mitochondrial inner membrane, revealing an unexpected versatility of the mitochondrial import pathway for non-cleavable inner membrane proteins (Rampelt et al. 2020). The MPC family has been designated the SLC54 family (Gyimesi and Hediger 2020).

Mpc1 and Mpc2, are essential for mitochondrial pyruvate transport in yeast, Drosophila, and humans (Bricker et al., 2012). Mpc1 and Mpc2 associate to form an ~150-kilodalton complex in the inner mitochondrial membrane. Yeast and Drosophila mutants lacking MPC1 display impaired pyruvate metabolism, with an accumulation of upstream metabolites and a depletion of tricarboxylic acid cycle intermediates. Loss of yeast Mpc1 results in defective mitochondrial pyruvate uptake, and silencing of MPC1 or MPC2 in mammalian cells impairs pyruvate oxidation. A point mutation in MPC1 provides resistance to a known inhibitor of the mitochondrial pyruvate carrier. Human genetic studies of three families with children suffering from lactic acidosis and hyperpyruvatemia revealed a causal locus that mapped to MPC1, changing single amino acids that are conserved throughout eukaryotes. Thus, Mpc1 and Mpc2 form an essential part of the mitochondrial pyruvate carrier (Bricker et al., 2012). MPCs have been reviewed from historical and functional standpoints (McCommis and Finck 2015).

Li et al. 2022 described the structures of yeast MPC1 and MPC2 reconstituted in dodecylphosphocholine (DPC) micelles and examined by NMR spectroscopy. They showed that both subunits contain three alpha-helical TMSs with substantial differences from what was predicted by AlphaFold2. The composition, structure, and function of the MPC complex has beendiscussed, and the different classes of small molecule inhibitors and their potential in therapeutics have been reviewed (Tavoulari et al. 2023). Cyano-cinnamate derivatives are mitochondrial pyruvate carrier inhibitors (Huang et al. 2024). Pyrazole-based inhibitors also target mitochondrial pyruvate carriers (Maram et al. 2025). Mitochondrial pyruvate carrier inhibitors for therapeutic applications have been reviewed (Politte et al. 2025).